aurachin C + NADPH + O2 + H(+) = aurachin C epoxide + NADP(+) + H2O
Rhea reaction RHEA:49008

Participants:
- aurachin C: CHEBI:90888; formula C25H33NO2, charge 0; SMILES CC(C)=CCC/C(C)=C/CC/C(C)=C/Cc1c(C)n(O)c2ccccc2c1=O
- NADPH [NADPH(4−)]: CHEBI:57783; formula C21H26N7O17P3, charge -4; SMILES NC(=O)C1=CN([C@@H]2O[C@H](COP(=O)([O-])OP(=O)([O-])OC[C@H]3O[C@@H](n4cnc5c(N)ncnc54)[C@H](OP(=O)([O-])[O-])[C@@H]3O)[C@@H](O)[C@H]2O)C=CC1
- O2 [dioxygen]: CHEBI:15379; formula O2, charge 0; SMILES O=O
- H(+) [hydron]: CHEBI:15378; formula H, charge 1; SMILES [H+]
- aurachin C epoxide: CHEBI:90889; formula C25H33NO3, charge 0; SMILES CC(C)=CCC/C(C)=C/CC/C(C)=C/CC12OC1(C)N(O)c1ccccc1C2=O
- NADP(+) [NADP(3−)]: CHEBI:58349; formula C21H25N7O17P3, charge -3; SMILES NC(=O)c1ccc[n+]([C@@H]2O[C@H](COP(=O)([O-])OP(=O)([O-])OC[C@H]3O[C@@H](n4cnc5c(N)ncnc54)[C@H](OP(=O)([O-])[O-])[C@@H]3O)[C@@H](O)[C@H]2O)c1
- H2O [water]: CHEBI:15377; formula H2O, charge 0; SMILES O
Reaction SMILES (left to right): CC(C)=CCC/C(C)=C/CC/C(C)=C/CC1=C(C)N(O)C2=C(C=CC=C2)C1=O.NC(=O)C1=CN([C@@H]2O[C@H](COP(=O)([O-])OP(=O)([O-])OC[C@H]3O[C@@H](N4C=NC5=C4N=CN=C5N)[C@H](OP(=O)([O-])[O-])[C@@H]3O)[C@@H](O)[C@H]2O)C=CC1.O=O.[H+]>>CC(C)=CCC/C(C)=C/CC/C(C)=C/CC12OC1(C)N(O)C1=C(C=CC=C1)C2=O.NC(=O)C1=CC=C[N+]([C@@H]2O[C@H](COP(=O)([O-])OP(=O)([O-])OC[C@H]3O[C@@H](N4C=NC5=C4N=CN=C5N)[C@H](OP(=O)([O-])[O-])[C@@H]3O)[C@@H](O)[C@H]2O)=C1.[H]O[H]
Status: approved, chemically balanced.
Cross-references: MetaCyc RXN-15029; KEGG R11385
Comment: RHEA:49008 part of RHEA:49004

Enzymes curated in Swiss-Prot (1 proteins, 1 organisms):
- Allostigmatella aurantiaca (Stigmatella aurantiaca): auaG, Aurachin C monooxygenase/isomerase (H1ZZA4; physiological direction left-to-right; curator inference; PMID:22907798)

Literature: PMID:22907798
